Relations of Homo sapiens NFYC-AS1 in Comparative Toxicogenomics Database, through Pathway Commons

NFYC-AS1 is affected by aflatoxin B1 [PMID 27153756]; butanal [PMID 26079696]; crocidolite asbestos [PMID 29523930]; formaldehyde [PMID 27905399]; methotrexate [PMID 24449571].